Pathway figure: Schematic diagram showing progression of HCC by TLR4 pathway
Paper: Prebiotics: A Novel Approach to Treat Hepatocellular Carcinoma. Naz Fatima, et al. Can J Gastroenterol Hepatol. 2017;2017:6238106. PMC5442341, F3
Automatic matches of the figure's words to Homo sapiens gene names (unchecked): IRF6, TLR4, EGFR, NFKB1

Caption: Schematic diagram showing progression of HCC by TLR4 pathway. Gut permeability alterations and LPS translocation to liver cause liver damage and activation of TLR4 signaling in HSC and hepatocytes result in ECM makeover, fibrogenesis, and exudation of EGF leading to HCC.
